Type: peptide

Targets:
- GAL1 receptor [Galr1] (agonist; pKi 6.0; rat; PMID 9405385, 9742938)
- GAL1 receptor [Galr1] (agonist; pIC50 6.0; rat; PMID 9168941, 9108306)
- GAL1 receptor [GALR1] (agonist; pIC50 6.0; human; PMID 9168941)
- GAL1 receptor [Galr1] (agonist; pKi 5.8; mouse; PMID 9832122)
- GAL2 receptor [GALR2] (agonist; pKi 6.2; human; PMID 9480833)
- GAL2 receptor [Galr2] (agonist; pKi 5.5-6.0; rat; PMID 9405385, 9742938, 9832122)
- GAL2 receptor [Galr2] (agonist; pKi 5.7; mouse; PMID 9832122)
- GAL2 receptor [Galr2] (agonist; pIC50 6.0; rat; PMID 9108306)
- GAL3 receptor [Galr3] (agonist; pKi 6.0; rat; PMID 9405385, 9742938)

Ligand: galanin(3-29) (rat/mouse)